Relations of Homo sapiens LINC02848 in Comparative Toxicogenomics Database, through Pathway Commons

LINC02848 is affected by S-(1,2-dichlorovinyl)-L-cysteine [PMID 35811015]; lipopolysaccharide [PMID 35811015].